TR transport in Acinetobacter baumannii AYE
Subsystem of Curated model of A. baumannii AYE (BioModels MODEL2406250007), a genome-scale metabolic model of Acinetobacter baumannii AYE. It holds 1 reaction and 7 genes.

1. Taurine transport via ABC system (TAURabc), EC 3.6.3.36
   ATP [cytosol] + H2O [cytosol] + Taurine C2H7NO3S [extracellular space] → ADP [cytosol] + H+ [cytosol] + Phosphate [cytosol] + Taurine C2H7NO3S [cytosol]
   Genes: tauB or ABAYE_RS11220 or ABAYE_RS11230 or ((ABAYE_RS19045 or ABAYE_RS19040) and ABAYE_RS19055 and ssuB) or ABAYE_RS11230 or ABAYE_RS11220

Genes: tauB, ABAYE_RS11220, ABAYE_RS11230, ABAYE_RS19045, ABAYE_RS19040, ABAYE_RS19055, ssuB